Organism: Caldicellulosiruptor saccharolyticus (strain ATCC 43494 / DSM 8903 / Tp8T 6331)

Member: Elongation factor P, gene efp (Csac_1301), UniProt A4XJ18
  Location: Cytoplasm
  Function: Involved in peptide bond synthesis. Stimulates efficient translation and peptide-bond synthesis on native or reconstituted 70S ribosomes in vitro. Probably functions indirectly by altering the affinity of the ribosome for aminoacyl-tRNA, thus increasing their reactivity as acceptors for peptidyl transferase.
  Evidence for the pathway: by sequence model

Pathway: polypeptide chain elongation (protein biosynthesis) in Caldicellulosiruptor saccharolyticus (strain ATCC 43494 / DSM 8903 / Tp8T 6331).
